A 443654
Mus musculus, Comparative Toxicogenomics Database, MeSH C504035

Effects on cell and tissue processes:
- A 443654 results in increased positive regulation of cell death, in Mammary Glands, Animal, Cells, Cultured (PMID 25330770)
